anthocyanin 3-O-sambubioside 5-O-glucosyltransferase (3-hydroxy-3-methylglutaryl-CoA transporter, ?, UniProt Z0Z000)

Organism: not recorded

Function
3-hydroxy-3-methylglutaryl-CoA transporter is a predicted transporter localized to the mitochondria inner membrane that is theorized to import 3-hydroxy-3-methylglutaryl-CoA into the mitochondrial matrix from the cytosol.

Reactions catalysed
Cyanidin 3-sambubioside + UDP-D-Xylose => Uridine 5'-diphosphate + Cyanidin 3-sambubioside 5-glucoside
UDP-D-Xylose + pelargonidin 3-sambubioside => Uridine 5'-diphosphate + pelargonidin 3-sambubioside-5-glucoside